A drug

[Properties]
  Formula: C6H7O2. K
  Exact mass: 150.0083
  Mol weight: 150.22

[Efficacy]
  Pharmaceutic aid (antimicrobial preservative)

This drug is Potassium sorbate (NF).
KEGG drug D02411

[Cross-references]
  CAS: 24634-61-5
  PubChem: 7849469
  ChEBI: 77868
  LigandBox: D02411
  J-GLOBAL: J1.006E
